SynGO synapse annotation of Rpl7a
GO-CAM causal activity model. Organism: Mus musculus.
Rationale: 18/5/2018 Pim rule: NAS_CPLX_1 rationale: Ribosomes are present in the axonal compartment (Fig.1, RL22 used as marker protein using the RiboTag mouse line; electron and fluorescence microscopy) and protein translation is shown to occur in this compartment (PMID:27321671). RL7A is a generally accepted constituent of the ribosome. No functions of RL7A are known independent from the ribosomal complex. Inference to term "translation (GO:0006412)" occurs_in "presynapse (GO:0098793)" is trivial. C_ref CC: SynGO ID #1681 ("presynaptic ribosome") P_inf CC: SynGO ID #629 P_inf CC additional: - Bayes et al.(2012), PMID:23071613, TableS1, prep:psd - Collins et al.(2006), PMID:16635246, consensus, prep:psd - Distler et al.(2014), PMID:25211037, Table S1, prep:synapse Complex membership: RL7A protein is a fixed member of the 60S ribosomal subunit complex. - Shown in crystal structure (PMID:28138070, see Fig.1, name: eL8) - GO annotations to "structural constituent of ribosome (GO:0003735)" (ISO and IEA). Experimental description: Briefly adult mouse brains (2-16 months, 20 animals, 10 g wet weight) were homogenized ... p. 915
Gene products: Rpl7a

Annotated activities:
1. activity of Rpl7a [author statement without traceable support: PMID 16452087]
   part of: translation at presynapse [PMID 16452087]